Organism: Homo sapiens
Modification: methylation

Substrates and sites (the sources may list a subunit or partner of the modifying enzyme):
1. RELA: Lys218 [SIGNOR; PMID 20080798]; Lys221 [SIGNOR; PMID 20080798]

Enzyme: NSD1
Protein name: Histone-lysine N-methyltransferase, H3 lysine-36 specific